# Protein kinase D (PKD) family
Class: enzyme

Members:
- protein kinase D1: PRKD1 (protein kinase D1)
- protein kinase D2: PRKD2 (protein kinase D2)
- protein kinase D3: PRKD3 (protein kinase D3)